Regulon: FHL1 regulon
Species: Candida albicans SC5314
Database: YEASTRACT+
Systematic name: C2_06830C_A
Product: Fhl1p
Targets: 164 genes: 164 with DNA binding evidence, 0 with expression evidence, 0 with both
Sign: positive means that the factor raises the gene's expression

Chip-on-chip (direct evidence; Lavoie 2010, PMID 20231876). Strain SC5314. Condition: Control. Genes bound (164):
ACF2, ADA2, ALS4, ANT1, ARF2, ASC1, C1_01360C_A, C1_01490W_A, C1_01630W_A, C1_02330C_A, C1_02450C_A, TCB3, C1_05720W_A, C1_06470W_A, C1_06590C_A, C1_06890C_A, C1_10880W_A, C1_11050W_A, C1_12400C_A, C1_13030C_A, C1_13060C_A, PRP18, C2_03950W_A, C2_04620W_A, C2_05400W_A,
C2_05410W_A, C2_05710C_A, OSH4, C2_08380C_A, C3_01540W_A, C3_01670W_A, C3_01680C_A, C3_02120W_A, C3_04510W_A, C3_05110W_A, C3_05250C_A, C3_05380W_A, IML3, C4_04390W_A, C4_07150W_A, C5_01090C_A, C5_01530C_A, C5_01540W_A, C5_01550C_A, C5_03550W_A, C6_01980C_A, C6_02090C_A, C6_02250W_A, CCP1, CEF3,
COX4, CR_03780C_A, CR_04110W_A, CR_07640C_A, CR_08130W_A, CR_08480C_A, ERG251, ERG3, FCY21, FGR41, GCN4, GDS1, GRR1, GSH2, GYP5, HGT18, HOL2, KTI11, LEU4, MAM33, MCA1, MLP1, MMD1, PET127, PGA32,
PHM5, PRE2, RDN18, RDN5, RKI1, RLM1, RPL10, RPL10A, RPL11, RPL12, RPL13, RPL14, RPL15A, RPL16A, RPL17B, RPL18, RPL19A, RPL2, RPL20B, RPL21A, RPL23A, RPL24A, RPL25, RPL27A, RPL28,
RPL29, RPL30, RPL32, RPL35, RPL37B, RPL38, RPL39, RPL40B, RPL42, RPL43A, RPL6, RPL82, RPL8B, RPL9B, RPP0, RPP1A, RPP1B, RPP2A, RPP2B, RPS1, RPS10, RPS12, RPS14B, RPS15, RPS16A,
RPS17B, RPS18, RPS19A, RPS20, RPS21, RPS21B, RPS22A, RPS23A, RPS24, RPS25B, RPS26A, RPS27, RPS28B, RPS30, RPS42, RPS4A, RPS5, RPS6A, RPS7A, RPS8A, RPS9B, RTF1, SIT1, STE50, TDH3,
TEF1, TEM1, TLO7, TNA1, TOS4, TRM2, TSR1, UBI3, UGA4, URA3, VAC7, YML6, YOX1, YST1
